Relations of Homo sapiens KIAA1586 in Comparative Toxicogenomics Database, through Pathway Commons

KIAA1586 is affected by Copper [PMID 20971185]; N(alpha)-methyl-L-tryptophan [PMID 31054353]; Resveratrol [PMID 23557933]; Silver [PMID 26014281]; aflatoxin M1 [PMID 30928695]; aristolochic acid A [PMID 33212167]; benzo[a]pyrene [PMID 27901495]; bisphenol A [PMID 27685785, 29275510]; butanal [PMID 26079696]; dicrotophos [PMID 28302478]; diethylstilbestrol [PMID 36621641]; hydrogen peroxide [PMID 18951874]; lead(0) [PMID 28903495]; pentanal [PMID 26079696]; perfluorooctane-1-sulfonic acid [PMID 27153767]; quercetin [PMID 21632981]; resorcinol [PMID 22623647]; thimerosal [PMID 27188386]; urethane [PMID 28818685]; valproic acid [PMID 29154799]; vorinostat [PMID 27188386].